Regulon: SpyM50803 regulon
Species: Streptococcus pyogenes str. Manfredo
Database: Abasy Atlas

Targets (4):
- SpyM50805, putative glycogen phosphorylase
- SpyM51653, multiple sugar-binding transport ATP-binding protein
- SpyM50801, putative maltose/maltodextrin ABC transport system permease protein
- SpyM50800, putative maltose/maltodextrin ABC transport system permease protein
